Lipoprotein biosynthesis (signal peptide cleavage) in Xanthomonas oryzae pv. oryzae (strain PXO99A)

Class: Protein modification

Member: Lipoprotein signal peptidase, gene lspA (PXO_05536), UniProt B2STC5, EC 3.4.23.36
  Release of signal peptides from bacterial membrane prolipoproteins. Hydrolyzes -Xaa-Yaa-Zaa-|-(S,diacylglyceryl)Cys-, in which Xaa is hydrophobic (preferably Leu), and Yaa (Ala or Ser) and Zaa (Gly or Ala) have small, neutral side chains.
  Location: Cell inner membrane; Multi-pass membrane protein
  Function: This protein specifically catalyzes the removal of signal peptides from prolipoproteins.
  Evidence for the pathway: by sequence model
